Data on one enzyme class from the literature (BRENDA)
Reaction: 5-amino-5-deoxy-3-dehydroshikimate = 3-amino-5-hydroxybenzoate + H2O

Substrates and products:
- no substrates: 5-deoxy-5-amino-3-dehydroquinic acid, 5-deoxy-5-aminoshikimic acid, quinic acid, 3-dehydroquinic acid, or 3-dehydroshikimic acid; Amycolatopsis mediterranei [Kim 1998]
- 5-amino-5-deoxy-3-dehydroshikimate -> 3-amino-5-hydroxybenzoate + H2O; Amycolatopsis mediterranei, Amycolatopsis mediterranei S699 [Eads 1999, Floss 2011, Kim 1998]

Cofactors:
- pyridoxal 5'-phosphate; Amycolatopsis mediterranei [Eads 1999]
- pyridoxal 5'-phosphate (enzyme is a dimer containing one molecule of pyridoxal phosphate per subunit. The enzyme-bound pyridoxal phosphate forms a Schiffs base with the amino group of 5-deoxy-5-amino-3-dehydroshikimic acid and catalyzes both an alpha,beta-dehydration and a stereospecific 1,4-enolization of the substrate); Amycolatopsis mediterranei [Kim 1998]

Activators (+):
- 3-deoxy-D-arabinoheptulosonic acid 7-phosphate (1 mM, 40-50% activation); Amycolatopsis mediterranei [Kim 1998]

Inhibitors (-):
- gabaculine (crystal structure of the complex with enzyme); Amycolatopsis mediterranei [Eads 1999]

KM:
- 0.164 mM for 5-amino-5-deoxy-3-dehydroshikimate (pH 7.5, 28°C); Amycolatopsis mediterranei [Kim 1998]

Specific activity:
- 195 µmol/min/mg (pH 7.5, 28°C, recombinant enzyme); Amycolatopsis mediterranei [Kim 1998]
- 72 µmol/min/mg (pH 7.5, 28°C, native enzyme); Amycolatopsis mediterranei [Kim 1998]

Function:
- physiological function (enzyme is part of the aminoshikimate pathway of formation of 3-amino-5-hydroxybenzoic acid, the precursor of ansamycin and other antibiotics. Nitrogenous precursor Kanosamine is phosphorylated and converted into 1-deoxy-1-imino-erythrose 4-phosphate, the substrate for the formation of 3,4-dideoxy-4-amino-D-arabino-seduheptulosonic acid 7-phosphate. This is converted via 5-deoxy-5-aminodehydroquinic acid and 5-deoxy-5-aminodehydroshikimic acid into 3-amino-5-hydroxybenzoic acid. 3-amino-5-hydroxybenzoic acid synthase seems to have two catalytic functions. As a homodimer, it catalyzes the last reaction in the pathway, the aromatization of 5-deoxy-5-aminodehydroshikimic acid, and at the beginning of the pathway in a complex with the oxidoreductase RifL it catalyzes the transamination of UDP-3-keto-D-glucose); Amycolatopsis mediterranei [Floss 2011]
- physiological function (involved in rifamycin B biosynthesis. Starter enzyme for the assembly of the antibiotics' polyketide backbone); Amycolatopsis mediterranei [Eads 1999]

Subunits:
- x * 42700, SDS-PAGE; Streptomyces sp. [Wu 2009]
- dimer (2 * 39000, SDS-PAGE, 2 * 46101, calculated); Amycolatopsis mediterranei [Kim 1998]
- dimer (crystal structure); Amycolatopsis mediterranei [Eads 1999]

Molecular weight:
- 39000 Da (2 * 39000, SDS-PAGE, 2 * 46101, calculated); Amycolatopsis mediterranei [Kim 1998]
- 42700 Da (x * 42700, SDS-PAGE); Streptomyces sp. [Wu 2009]
- 46101 Da (2 * 39000, SDS-PAGE, 2 * 46101, calculated); Amycolatopsis mediterranei [Kim 1998]
- 74000 Da (gel filtration); Amycolatopsis mediterranei [Kim 1998]

pH optimum:
- 7.5; Amycolatopsis mediterranei [Kim 1998]

Temperature optimum:
- 33 °C; Amycolatopsis mediterranei [Kim 1998]

Temperature range:
- 28-50 °C (more than 84% of maximum activity within); Amycolatopsis mediterranei [Kim 1998]

Crystal structure:
- in complex with pyridoxal 5'-phosphate and with pyridoxal 5'-phosphate and inhibitor gabaculine. The overall fold of is similar to that of the aspartate aminotransferase family of PLP-dependent enzymes, with a large domain containing a seven-stranded beta-sheet surrounded by alpha-helices and a smaller domain consisting of a four-stranded antiparallel beta-sheet and four alpha-helices. The uninhibited form of the enzyme shows the cofactor covalently linked to residue Lys188 in an internal aldimine linkage. On binding the inhibitor, gabaculine, the internal aldimine linkage is broken, and a covalent bond is observed between the cofactor and inhibitor. The active site is composed of residues from two subunits, indicating that the enzyme is active as a dimer; Amycolatopsis mediterranei [Eads 1999]

Cloning:
- expression in Escherichia coli; Amycolatopsis mediterranei, Streptomyces sp. [Eads 1999, Wu 2009, Kim 1998]

Purification:
- both native and recombinant protein; Amycolatopsis mediterranei [Kim 1998]

Enzyme: EC 4.2.1.144: 3-amino-5-hydroxybenzoate synthase.
Class: Lyases > Carbon-oxygen lyases > Hydro-lyases
Synonyms: 3-amino-5-hydroxybenzoic acid synthase, AHBA synthase, rifK
KEGG pathways: Biosynthesis of ansamycins; Biosynthesis of secondary metabolites
MetaCyc pathways: 3-amino-5-hydroxybenzoate biosynthesis
Protein:
- Amycolatopsis mediterranei [Floss 2011]
- B3VD87; Streptomyces sp., Streptomyces sp. 4353 [Wu 2009]
- rifK (O52552); Amycolatopsis mediterranei, Amycolatopsis mediterranei S699 [Eads 1999, Kim 1998]
Names used:
- 3-amino-5-hydroxybenzoic acid synthase; Amycolatopsis mediterranei [Eads 1999]
- AHBA synthase; Amycolatopsis mediterranei [Eads 1999]
- rifK; Amycolatopsis mediterranei [Eads 1999]

References:
[Eads 1999] Eads, J.C.; Beeby, M.; Scapin, G.; Yu, T.W.; Floss, H.G. Crystal structure of 3-amino-5-hydroxybenzoic acid (AHBA) synthase (1999), Biochemistry, 38, 9840-9849.
[Wu 2009] Wu, L.; Liu, A.; Ma, C.; Han, F.; Zhang, H.; Gao, Q.; Wang, Y. Cloning of 3-amino-5-hydroxybenzoic acid (AHBA) synthase gene from Streptomyces sp. 4353 and its expression in E. coli (2009), Chin. J. Antibiot., 34, 24-29.
[Floss 2011] Floss, H.G.; Yu, T.W.; Arakawa, K. The biosynthesis of 3-amino-5-hydroxybenzoic acid (AHBA), the precursor of mC7N units in ansamycin and mitomycin antibiotics: a review (2011), J. Antibiot., 64, 35-44.
[Kim 1998] Kim, C.G.; Yu, T.W.; Fryhle, C.B.; Handa, S.; Floss, H.G. 3-Amino-5-hydroxybenzoic acid synthase, the terminal enzyme in the formation of the precursor of mC7N units in rifamycin and related antibiotics (1998), J. Biol. Chem., 273, 6030-6040.